Protein kinase superfamily, NEK Ser/Thr protein kinase
Organism: Homo sapiens
Source: UniProt family, family

Members (11):
- NEK1, NEK10, NEK11, NEK2, NEK3, NEK4, NEK5, NEK6, NEK7, NEK8, NEK9